SynGO synapse annotation of Grin1
GO-CAM causal activity model. Organism: Rattus norvegicus.
Rationale: Fig.2: "NR2A- but not NR2B-containing NMDAR are required for LTD induction" (rat cerebellum, Zn antagonist) These NMDARs cano Fig.3: NR2A is exclusively located in the parallel fibers varicosities (presynapses) Fig.4: Electrophysiological characterisation of NR1 (+NR2A) overexposed in HEK cells using WC patch-clamp. 22/11/2017 Pim - NR1 is an obligatory subunit of NMDARs (see Fig.4). Experimental description: No information on species of cloned receptors: HEK293 cells plated on glass coverslips in 35-mm Petri dishes were transfected with 2
Gene products: Grin1

Annotated activities:
1. ligand-gated monoatomic ion channel activity involved in regulation of presynaptic membrane potential, enabled by Grin1 [cell-based assay, over expression analysis, patch-clamp recording, pharmacological assay: PMID 19666514]
   occurs in: cerebellum [PMID 19666514]